ent-Kaurene (cpd03630) in ModelSEED biochemistry

formula C20H32, charge 0, mass 272.0; SMILES C=C1C[C@@]23CC[C@@H]4C(C)(C)CCC[C@@]4(C)[C@@H]2CC[C@@H]1C3; InChIKey ONVABDHFQKWOSV-HPUSYDDDSA-N

Synonyms: (5beta,8alpha,9beta,10alpha,13alpha)-kaur-16-ene; ent-kaur-16-ene; ent-Kaur-16-ene

KEGG C06090; MetaCyc CPD1F-128; ChEBI 15415

Formed in:
- Copalyl diphosphate <=> PPi + ent-Kaurene (rxn03452, EC 4.2.3.19)
- Geranylgeranyl diphosphate <=> PPi + ent-Kaurene (rxn22132)
Consumed in:
- ent-Kaurene => Aconitine (rxn04145)
- ent-Kaurene <=> Veatchine (rxn04146)
- NADPH + O2 + H+ + ent-Kaurene => H2O + NADP + Kaurenol (rxn04165, EC 1.14.13.78)
- ent-Kaurene => Stevioside (rxn11910)
- NADPH + O2 + H+ + ent-Kaurene => H2O + NADP + ent-kauran-17-oate (rxn23034, EC 1.14.13.-)
- 3 NADPH + 3 O2 + 2 H+ + ent-Kaurene => 4 H2O + 3 NADP + Kaurenic acid (rxn23455, EC 1.14.13.78)
- NADPH + O2 + ent-Kaurene => NADP + Kaurenol (rxn30558, EC 1.14.13.78-)
- O2 + ent-Kaurene + Reduced flavin <=> H2O + H+ + Kaurenol + Flavin (rxn44835)
- 3 O2 + ent-Kaurene + 3 Reduced flavin <=> 4 H2O + 4 H+ + Kaurenic acid + 3 Flavin (rxn47614, EC 1.14.14.86)
- O2 + ent-Kaurene + reduced [NADPH--hemoprotein reductase] <=> H2O + H+ + ent-kaur-16-en-19-ol + oxidized [NADPH--hemoprotein reductase] (rxn48804)
- 3 O2 + ent-Kaurene + 3 reduced [NADPH--hemoprotein reductase] <=> 4 H2O + 4 H+ + Kaurenic acid + 3 oxidized [NADPH--hemoprotein reductase] (rxn50063)
- 3 O2 + 5 H+ + ent-Kaurene + 6 reduced [2Fe-2S]-[ferredoxin] <=> 4 H2O + Kaurenic acid + 6 oxidized [2Fe-2S]-[ferredoxin] (rxn55073)
- O2 + 2 H+ + ent-Kaurene + 2 reduced [2Fe-2S]-[ferredoxin] <=> H2O + ent-kaur-16-en-19-ol + 2 oxidized [2Fe-2S]-[ferredoxin] (rxn55074)